STAU1: innate immunity interactions
Curated in InnateDB. Organism: Homo sapiens.

APP physically associates with STAU1 (physical association). protein array, PMID 21832049